MNXR206823: reaction in the MetaNetX namespace

Reaction: CMP (MNXM1103302) + sialyl-T antigen (MNXM1564095) = CMP-N-acetyl-beta-neuraminate (MNXM1103953) + T antigen (core 1) (MNXM1563875)
Not balanced or not checked.
Compounds:
- CMP (MNXM1103302; chebi:60377), C9H12N3O8P, charge -2, SMILES NC1=NC(=O)N([C@@H]2O[C@H](COP(=O)([O-])[O-])[C@@H](O)[C@H]2O)C=C1
- sialyl-T antigen (MNXM1564095; vmhM:sT_antigen), C25H40N2O18*, charge -1, SMILES [*][C@H]1O[C@H](CO)[C@H](O)[C@H](O[C@@H]2O[C@H](CO)[C@H](O)[C@H](O[C@]3(C(=O)[O-])C[C@H](O)[C@@H](NC(C)=O)C([C@H](O)[C@H](O)CO)O3)[C@H]2O)[C@H]1NC(C)=O
- CMP-N-acetyl-beta-neuraminate (MNXM1103953; chebi:57812), C20H29N4O16P, charge -2, SMILES CC(=O)N[C@H]1[C@H]([C@H](O)[C@H](O)CO)O[C@](OP(=O)([O-])OC[C@H]2O[C@@H](N3C=CC(N)=NC3=O)[C@H](O)[C@@H]2O)(C(=O)[O-])C[C@@H]1O
- T antigen (core 1) (MNXM1563875; vmhM:T_antigen), C14H24NO10*, charge 0, SMILES [*][C@H]1O[C@H](CO)[C@H](O)[C@H](O[C@@H]2O[C@H](CO)[C@H](O)[C@H](O)[C@H]2O)[C@H]1NC(C)=O

The same reaction in each source database:
- VMH S23Tg: T antigen (core 1) + CMP-N-acetyl-beta-neuraminate(2-) => h + CMP + sialyl-T antigen
